CTP biosynthesis via de novo pathway in Staphylococcus aureus (strain N315)

Class: Pyrimidine metabolism

Sub-pathway: UDP from UMP (UMPK route)
Step 1 of 1: Uridylate kinase, gene pyrH (SA1101), UniProt P65936, EC 2.7.4.22
  UMP + ATP = UDP + ADP [RHEA:24400]
  Regulation: Allosterically activated by GTP. Inhibited by UTP.
  Location: Cytoplasm
  Evidence for the pathway: by sequence model

Sub-pathway: CTP from UDP
Step 2 of 2: CTP synthase, gene pyrG (SA1929), UniProt P99072, EC 6.3.4.2
  UTP + L-glutamine + ATP + H2O = CTP + L-glutamate + ADP + phosphate + 2 H(+) [RHEA:26426]
  L-glutamine + H2O = L-glutamate + NH4(+) [RHEA:15889]
  UTP + NH4(+) + ATP = CTP + ADP + phosphate + 2 H(+) [RHEA:16597]
  Regulation: Allosterically activated by GTP, when glutamine is the substrate; GTP has no effect on the reaction when ammonia is the substrate. The allosteric effector GTP functions by stabilizing the protein conformation that binds the tetrahedral intermediate(s) formed during glutamine hydrolysis. Inhibited by the product CTP, via allosteric rather than competitive inhibition.
  Function: Catalyzes the ATP-dependent amination of UTP to CTP with either L-glutamine or ammonia as the source of nitrogen. Regulates intracellular CTP levels through interactions with the four ribonucleotide triphosphates.
  Evidence for the pathway: by sequence model
